ZC3HAV1: innate immunity interactions
Curated in InnateDB. Organism: Homo sapiens.

BMI1 physically associates with ZC3HAV1 (physical association). coimmunoprecipitation, epithelial cell, prostate gland, PMID 24457600
RNF2 (RING1B) physically associates with ZC3HAV1 (physical association). anti bait coimmunoprecipitation, epithelial cell, prostate gland, PMID 24457600